MNXR200459: reaction in the MetaNetX namespace

Reaction: dTDP-beta-L-rhamnose + alpha-L-Rha-(1->3)-beta-L-Rha-(1->4)-alpha-D-Glc-PP-Und = dTDP + alpha-L-Rha-(1->3)-alpha-L-Rha-(1->3)-beta-L-Rha-(1->4)-alpha-D-Glc-PP-Und + H(+)
Mass and charge balanced.
Compounds:
- dTDP-beta-L-rhamnose (MNXM1106112; chebi:57510), C16H24N2O15P2, charge -2, SMILES CC1=CN([C@H]2C[C@H](O)[C@@H](COP(=O)([O-])OP(=O)([O-])O[C@H]3O[C@@H](C)[C@H](O)[C@@H](O)[C@H]3O)O2)C(=O)NC1=O
- alpha-L-Rha-(1->3)-beta-L-Rha-(1->4)-alpha-D-Glc-PP-Und (MNXM1560103; metacycM:CPD-26535), C73H120O20P2, charge -2, SMILES C/C=C(/C)CC/C=C(/C)CC/C=C(/C)CC/C=C(/C)CC/C=C(/C)CC/C=C(/C)CC/C=C(/C)CC/C=C(/C)CC/C=C(\C)CC/C=C(\C)CC/C=C(\C)COP(=O)([O-])OP(=O)([O-])O[C@H]1O[C@H](CO)[C@@H](O[C@H]2O[C@@H](C)[C@H](O)[C@@H](O[C@@H]3O[C@@H](C)[C@H](O)[C@@H](O)[C@H]3O)[C@H]2O)[C@H](O)[C@H]1O
- dTDP (MNXM152; chebi:58369), C10H13N2O11P2, charge -3, SMILES CC1=CN([C@H]2C[C@H](O)[C@@H](COP(=O)([O-])OP(=O)([O-])[O-])O2)C(=O)NC1=O
- alpha-L-Rha-(1->3)-alpha-L-Rha-(1->3)-beta-L-Rha-(1->4)-alpha-D-Glc-PP-Und (MNXM1560104; metacycM:CPD-26536), C79H130O24P2, charge -2, SMILES C/C=C(/C)CC/C=C(/C)CC/C=C(/C)CC/C=C(/C)CC/C=C(/C)CC/C=C(/C)CC/C=C(/C)CC/C=C(/C)CC/C=C(\C)CC/C=C(\C)CC/C=C(\C)COP(=O)([O-])OP(=O)([O-])O[C@H]1O[C@H](CO)[C@@H](O[C@H]2O[C@@H](C)[C@H](O)[C@@H](O[C@@H]3O[C@@H](C)[C@H](O)[C@@H](O[C@@H]4O[C@@H](C)[C@H](O)[C@@H](O)[C@H]4O)[C@H]3O)[C@H]2O)[C@H](O)[C@H]1O
- H(+) (MNXM1; mnx:PROTON), H, charge 1, SMILES [H+]
EC numbers: 2.4.1

The same reaction in each source database:
- MetaCyc RXN-23996: dTDP-beta-L-rhamnose + alpha-L-Rha-(1->3)-beta-L-Rha-(1->4)-alpha-D-Glc-PP-Und => alpha-L-Rha-(1->3)-alpha-L-Rha-(1->3)-beta-L-Rha-(1->4)-alpha-D-Glc-PP-Und + dTDP + H+
